The Zip8 Regulator 2 (Zip8R2) Family (TC 8.A.207)
=================================================

Transporter Classification Database family. Class 8: Accessory Factors Involved in Transport; subclass 8.A: Auxiliary transport proteins.

The Zip8 Regulator 2 (Zip8R2) Family C9orf85 and CXorf38 are two previously uncharacterized human proteins associated with ZIP8 malfunction (Tan et al. 2022). The former protein has 179 aas and possibly one C-terminal TMS. Human metal cation symporter ZIP8 (SLC39A8) is a member of the solute carrier family responsible for intracellular transport of essential micronutrients, including manganese, selenium, and zinc. Previously, Tan et al. 2022 established a ZIP8-knockout (KO) human cell model and explored how the expression of ZIP8 could contribute to a range of human diseases. C9orf85 and CXorf38 were amongst the top-10 most downregulated proteins in a Zip8 knockout mutant, and their expressions could be selectively induced by essential micronutrients. Analyses indicated a positive correlation between the gene expressions of ZIP8 and C9orf85 or CXorf38. The differentially expressed proteins identified in ZIP8-KO cells could be potential targets for diagnosing and/or treating human ZIP8-associated diseases, including malnutrition, viral infection, and cancers (Tan et al. 2022). Amoung it's homologs is E3 ubiquitin-protein ligase, TRIM52 isoform X1, of Homo sapiens and many others.